A biosynthetic gene cluster
Organism: Penicillium roqueforti FM164 (NCBI taxon 1365484)
Biosynthetic class: PKS
Locus: HG792019.1, positions 1294894-1318068
Annotation: completeness unknown, quality questionable.

Genes, in cluster order
PROQFM164_S05g000554 (CDM36721.1; 433 aa, + strand). predicted role: biosynthetic, additional; domains Abhydrolase_6
PROQFM164_S05g000555 (CDM36722.1; 398 aa, + strand): O-methyltransferase, caffeic acid-type. predicted role: biosynthetic, additional
IMH3 (PROQFM164_S05g000556, CDM36723.1; 526 aa, + strand): Probable inosine-5'-monophosphate dehydrogenase
PROQFM164_S05g000557 (CDM36724.1; 932 aa, - strand): Cytochrome P450. predicted role: biosynthetic, additional; domains p450
PROQFM164_S05g000558 (CDM36725.1; 116 aa, + strand)
PROQFM164_S05g000559 (CDM36726.1; 2477 aa, + strand): Beta-ketoacyl synthase. predicted role: biosynthetic; domain order SAT - PKS_KS(Iterative-KS) - PKS_AT - PKS_DH - PP-binding - cMT
PROQFM164_S05g000560 (CDM36727.1; 298 aa, - strand): Domain of unknown function DUF2236
PROQFM164_S05g000561 (CDM36728.1; 325 aa, + strand): UbiA prenyltransferase family

References: PMID 26751579, doi:10.1021/cr990097b, doi:10.1172/jci111152

This cluster makes mycophenolic acid (MIBiG BGC0001360).

Compounds
mycophenolic acid: C12H14Br2N2OS, 391.9194 Da; SMILES Cc1c(c(n2c(cnc2c1Br)CSCCO)C)Br; bioactivity: antifungal at 12.5 µg/mL, inhibitor at 1.0 micromolar